DNALI1 (dynein, axonemal, light intermediate chain 1)
Signalling relations curated in SPIKE. Organism: Homo sapiens.

- Interacts with: MED19 (Y2H) [PMID 17145710]; MED29 (Y2H) [PMID 17145710]; ABCF3 (IP) [PMID 16169070]; EPS8 (IP) [PMID 16169070]; HTT (IP) [PMID 16713569]